EGLN3: pathway-derived functional interactions
Reactome functional interaction network. Organism: Homo sapiens.

- EGLN3 acts on [activation, catalysis, same complex, shared input] EPAS1, HIF1A.
- EGLN3 acts on [catalysis, same complex, shared input] HIF3A, RPS27A, UBA52, UBB, UBC.
- EGLN3 acts on [catalysis, shared input] UBE2D1, UBE2D2, UBE2D3.
- EGLN3 is acted on by [catalysis] ADRM1, PSMA1, PSMA2, PSMA3, PSMA4, PSMA5, PSMA6, PSMA7, PSMB1, PSMB2, PSMB3, PSMB4, PSMB5, PSMB6, PSMB7, PSMC1, PSMC2, PSMC3, PSMC4, PSMC5, PSMC6, PSMD1, PSMD11, PSMD12, PSMD13, PSMD14, PSMD2, PSMD3, PSMD6, PSMD7, PSMD8, SEM1.
- EGLN3 is acted on by [expression control] EP300, RAD21.
- EGLN3 is functionally linked, without direction, to [same complex] CUL2, ELOB, ELOC, LIMD1, OS9, RBX1, VHL.